Utilization of hexuronate

Organism: Bacillus subtilis 168
Source: SubtiWiki functional category

Genes and their functions:
- exuR (BSU_12370): regulation of hexuronate utilization
   product: transcriptional repressor (LacI family)
   effectors: galacturonate acts as the molecular inducer [PMID 9882655]
- exuT (BSU_12360): hexuronate uptake
   product: hexuronate transporter
   localization: cell membrane (according to Swiss-Prot)
- kdgA (BSU_22100): utilization of galacturonic acid
   product: 2-dehydro-3-deoxy-phosphogluconate aldolase
   EC: 4.1.3.16
   reaction: 4-hydroxy-2-oxoglutarate => glyoxylate + pyruvate (according to UniProt); 2-dehydro-3-deoxy-6-phospho-D-gluconate => D-glyceraldehyde 3-phosphate + pyruvate (according to UniProt)
   localization: cytoplasm (according to Swiss-Prot)
- kdgK (BSU_22110): utilization of galacturonic acid
   product: 2-dehydro-3-deoxygluconokinase
   EC: 2.7.1.45
   reaction: 2-dehydro-3-deoxy-D-gluconate + ATP => 2-dehydro-3-deoxy-6-phospho-D-gluconate + ADP + H+ (according to UniProt)
   localization: cytoplasm (according to Swiss-Prot)
- kdgR (BSU_22120): regulation of galacturonic acid utilization
   product: transcriptional repressor of the pectin utilization operon (LacI family)
- kdgT (BSU_22090): utilization of galacturonic acid
   product: 2-keto-3-deoxygluconate permease
   localization: cell membrane (according to UniProt)
- kduD (BSU_22140): utilization of galacturonic acid
   EC: 1.1.1.125
   reaction: 2-dehydro-3-deoxy-D-gluconate + NAD+ => 3-deoxy-D-glycero-2,5-hexodiulosonate + H+ + NADH (according to UniProt)
- kduI (BSU_22130): utilization of galacturonic acid
   product: 5-keto-4-deoxyuronate isomerase
   EC: 5.3.1.17
   reaction: 5-dehydro-4-deoxy-D-glucuronate => 3-deoxy-D-glycero-2,5-hexodiulosonate (according to UniProt)
- uxaA (BSU_12390): hexuronate utilization
   product: altronate hydrolase
   EC: 4.2.1.7
   reaction: D-altronate => 2-dehydro-3-deoxy-D-gluconate + H2O (according to UniProt)
- uxaB (BSU_12380): hexuronate utilization
   product: tagaturonate reductase
   EC: 1.1.1.58
   reaction: D-altronate + NAD+ => keto-D-tagaturonate + NADH (according to UniProt)
- uxaC (BSU_12300): hexuronate utilization
   product: glucuronate isomerase (D-glucuronate, D-galacturonate)
   EC: 5.3.1.12
   reaction: D-glucuronate => D-fructuronate (according to UniProt); aldehydo-D-galacturonate => keto-D-tagaturonate (according to UniProt)
- uxuA (BSU_12340): hexuronate utilization
   product: D-mannonate hydrolyase
   EC: 4.2.1.8
   reaction: D-mannonate => 2-dehydro-3-deoxy-D-gluconate + H2O (according to UniProt)
- yjmB (BSU_12310): unknown
   localization: cell membrane (according to UniProt)
- yjmC (BSU_12320): unknown
   localization: cytoplasm (according to Swiss-Prot)
- yjmD (BSU_12330): utilization of dulcitol
   product: galactitol-1-phosphate dehydrogenase
- yjmF (BSU_12350): unknown

Parent categories: Metabolism > Carbon metabolism > Utilization of specific carbon sources
